Lergotrile (USAN/INN)
KEGG drug D04693

## Properties
Formula: C17H18ClN3
Exact mass: 299.1189
Mol weight: 299.80

## Efficacy
Antiparkinsonian, Dopamine receptor agonist

## Targets
DRD2

## Pathways of the targets
Neuroactive ligand-receptor interaction (hsa04080)
Dopaminergic synapse (hsa04728)

## Class
Neuropsychiatric agent
DG01472  Dopamine agonist
DG01468  Dopamine D2-receptor agonist
DG01964  Ergot alkaloid

## Classification
Drug groups > Neuropsychiatric agent > DG01472  Dopamine agonist > DG01468  Dopamine D2-receptor agonist > DG01319  Lergotrile
Drug groups > Neuropsychiatric agent > DG01964  Ergot alkaloid > DG01319  Lergotrile
Target-based classification of drugs > G Protein-coupled receptors > Rhodopsin family > Dopamine > DRD2

## Comment
Ergot alkaloid
Chemical structure group: DG01319

## Cross-references
CAS: 36945-03-6
PubChem: 47206526
ChEBI: 177579
LigandBox: D04693
NIKKAJI: J17.683D
